Pathway figure: Drosophila antimicrobial autophagy in bacterial and viral infection
Paper: Antimicrobial Autophagy: A Conserved Innate Immune Response in Drosophila. Ryan H. Moy, et al. J Innate Immun. ;5(5):444-455. PMC3799998, Fig. 2
Text mining of the figure suggests these Drosophila melanogaster genes: Toll-7, PGRP-LE, Akt, imd, Listericin

Caption: Drosophila antimicrobial autophagy in bacterial and viral infection. a L. monocytogenes is a Gram-positive bacterium that invades the cytoplasm. Intracellular bacteria are detected by the PRR PGRP-LE, which senses PGN derivatives that are components of the bacterial cell wall. PGRP-LE recognition activates several signaling pathways, including the activation of AMP production by the IMD and Jak-Stat signaling pathways, as well as autophagy. L. monocytogenes is found within autophagosomes, which mature and degrade the captured bacteria. The exact signaling pathway involved in triggering autophagy during L. monocytogenes infection remains to be determined, as canonical pathways such as the IMD and Toll pathways are not required. b VSV activates autophagy in flies likely through the viral glycoprotein VSV-G, which acts as a PAMP. Viral infection is sensed by the Toll receptor Toll-7, which localizes to the plasma membrane and binds to VSV virions. This binding is required to activate autophagy through an undefined signaling pathway (but is independent of the canonical Toll, IMD and Jak-Stat pathways). Previous research suggests that the nutrient signaling PI3K-Akt-TOR pathway, which typically constrains autophagy, is downregulated during VSV infection to trigger autophagy activation. It is still not understood exactly how autophagy restricts VSV replication, i.e. whether intact virions or viral proteins are captured by autophagosomes.
